Pathway: 1,4-dihydroxy-2-naphthoate biosynthesis
Organism: Phocaeicola vulgatus (strain ATCC 8482 / DSM 1447 / JCM 5826 / CCUG 4940 / NBRC 14291 / NCTC 11154) (Bacteroides vulgatus)

Class: Quinol/quinone metabolism

Sub-pathway: 1,4-dihydroxy-2-naphthoate from chorismate
Step 2 of 7: 2-succinyl-5-enolpyruvyl-6-hydroxy-3-cyclohexene-1-carboxylate synthase, gene menD (BVU_2418), UniProt A6L313, EC 2.2.1.9
  isochorismate + 2-oxoglutarate + H(+) = 5-enolpyruvoyl-6-hydroxy-2-succinyl-cyclohex-3-ene-1-carboxylate + CO2 [RHEA:25593]
  Cofactors: Mg(2+), Mn(2+), thiamine diphosphate
  Evidence for the pathway: by sequence model
